EIF1: innate immunity interactions
Curated in InnateDB. Organism: Homo sapiens.

APP interacts with EIF1 (physical association). protein array, PMID 21832049
EIF1 interacts with IL2RA (physical association). electrophoretic mobility supershift assay, leukocyte, peripheral blood, PMID 8896456